L-histidine biosynthesis in Azotobacter vinelandii (strain DJ / ATCC BAA-1303)

Class: Amino-acid biosynthesis

Sub-pathway: L-histidine from 5-phospho-alpha-D-ribose 1-diphosphate
Step 1 of 9: ATP phosphoribosyltransferase, gene hisG (Avin_12920), UniProt C1DQ66, EC 2.4.2.17
  1-(5-phospho-beta-D-ribosyl)-ATP + diphosphate = 5-phospho-alpha-D-ribose 1-diphosphate + ATP [RHEA:18473]
  Location: Cytoplasm
  Evidence for the pathway: by sequence model
Step 1 of 9: ATP phosphoribosyltransferase regulatory subunit, gene hisZ (Avin_07590), UniProt C1DLQ7
  Location: Cytoplasm
  Function: Required for the first step of histidine biosynthesis. May allow the feedback regulation of ATP phosphoribosyltransferase activity by histidine.
  Evidence for the pathway: by sequence model
Step 2 of 9: Phosphoribosyl-ATP pyrophosphatase, gene hisE (Avin_45450), UniProt C1DHS6, EC 3.6.1.31
  1-(5-phospho-beta-D-ribosyl)-ATP + H2O = 1-(5-phospho-beta-D-ribosyl)-5'-AMP + diphosphate + H(+) [RHEA:22828]
  Location: Cytoplasm
  Evidence for the pathway: by sequence model
Step 3 of 9: Phosphoribosyl-AMP cyclohydrolase, gene hisI (Avin_45440), UniProt C1DHS5, EC 3.5.4.19
  1-(5-phospho-beta-D-ribosyl)-5'-AMP + H2O = 1-(5-phospho-beta-D-ribosyl)-5-[(5-phospho-beta-D-ribosylamino)methylideneamino]imidazole-4-carboxamide [RHEA:20049]
  Cofactors: Mg(2+), Zn(2+)
  Location: Cytoplasm
  Evidence for the pathway: by sequence model
Step 4 of 9: 1-(5-phosphoribosyl)-5-[(5-phosphoribosylamino)methylideneamino] imidazole-4-carboxamide isomerase, gene hisA (Avin_04620), UniProt C1DJD2, EC 5.3.1.16
  1-(5-phospho-beta-D-ribosyl)-5-[(5-phospho-beta-D-ribosylamino)methylideneamino]imidazole-4-carboxamide = 5-[(5-phospho-1-deoxy-D-ribulos-1-ylimino)methylamino]-1-(5-phospho-beta-D-ribosyl)imidazole-4-carboxamide [RHEA:15469]
  Location: Cytoplasm
  Evidence for the pathway: by sequence model
Step 5 of 9: Imidazole glycerol phosphate synthase subunit HisF, gene hisF (Avin_04630), UniProt C1DJD3, EC 4.3.2.10
  5-[(5-phospho-1-deoxy-D-ribulos-1-ylimino)methylamino]-1-(5-phospho-beta-D-ribosyl)imidazole-4-carboxamide + L-glutamine = D-erythro-1-(imidazol-4-yl)glycerol 3-phosphate + 5-amino-1-(5-phospho-beta-D-ribosyl)imidazole-4-carboxamide + L-glutamate + H(+) [RHEA:24793]
  Location: Cytoplasm
  Evidence for the pathway: by sequence model
Step 6 of 9: Imidazoleglycerol-phosphate dehydratase, gene hisB (Avin_04590), UniProt C1DJC9, EC 4.2.1.19
  D-erythro-1-(imidazol-4-yl)glycerol 3-phosphate = 3-(imidazol-4-yl)-2-oxopropyl phosphate + H2O [RHEA:11040]
  Location: Cytoplasm
  Evidence for the pathway: by sequence model
